Pathway: urea degradation
Organism: Dechloromonas aromatica (strain RCB)

Class: Nitrogen metabolism

Sub-pathway: CO(2) and NH(3) from urea (urease route)
Step 1 of 1: Urease subunit gamma, gene ureA (Daro_1429), UniProt Q47G53, EC 3.5.1.5
  urea + 2 H2O + H(+) = hydrogencarbonate + 2 NH4(+) [RHEA:20557]
  Location: Cytoplasm
  Evidence for the pathway: by sequence model
Step 1 of 1: Urease subunit beta, gene ureB (Daro_1428), UniProt Q47G54, EC 3.5.1.5
  urea + 2 H2O + H(+) = hydrogencarbonate + 2 NH4(+) [RHEA:20557]
  Location: Cytoplasm
  Evidence for the pathway: by sequence model
Step 1 of 1: Urease subunit alpha, gene ureC (Daro_1427), UniProt Q47G55, EC 3.5.1.5
  urea + 2 H2O + H(+) = hydrogencarbonate + 2 NH4(+) [RHEA:20557]
  Cofactors: Ni cation
  Location: Cytoplasm
  Evidence for the pathway: by sequence model
